# Shigella IpaH7.8 to NLRP3 Inflammasome signaling pathway
KEGG network element N00948, Homo sapiens
Type: Pathogen

Definition:
IpaH7.8 -| GLMN -| (NLRP3+PYCARD) -> CASP1 -> IL1B

Steps:
1. IpaH7.8 (ipaH7.8) inhibits GLMN.
2. GLMN inhibits (NLRP3+PYCARD).
3. (NLRP3+PYCARD) activates CASP1.
4. CASP1 activates IL1B.

Perturbants:
* K23834 (IpaH7.8)  ipaH7.8; E3 ubiquitin-protein ligase IpaH7.8

Genes:
* GLMN; glomulin, FKBP associated protein (GeneID 11146)
* NLRP3; NLR family pyrin domain containing 3 (GeneID 114548)
* PYCARD; PYD and CARD domain containing (GeneID 29108)
* CASP1; caspase 1 (GeneID 834)
* IL1B; interleukin 1 beta (GeneID 3553)

Network maps:
* NLR signaling (nt06521)
* Shigella (nt06182)

Pathways:
* Shigellosis (hsa05131)

Diseases:
* Shigellosis (H00299)

References:
* Suzuki S et al. Shigella IpaH7.8 E3 ubiquitin ligase targets glomulin and activates inflammasomes to demolish macrophages. Proc Natl Acad Sci U S A 111:E4254-63 (2014) PMID:25246571
